Reaction: H2O + Sinapoylcholine <-> Choline + Sinapate (SABIO-RK)

Brassica napus: sinapine esterase (EC 3.1.1.49), Q3ZFI4. Source: Role of a GDSL lipase-like protein as sinapine esterase in Brassicaceae (PMID 18036206).
  Sinapoylcholine + H2O => Sinapate + Choline; rate law Michaelis-Menten; 30 °C; concentration(Sinapoylcholine) 0 to 0.00025 M, Vmax/Km(Sinapoylcholine) 25.4 katal M^-1 g^-1, Km(Sinapoylcholine) 2.6e-06 ± 9e-07 M, Vmax 6.6e-05 ± 3.3e-06 katal g^-1
  H2O + Sinapoylcholine => Sinapate + Choline; inhibited by Phenylmethanesulfonyl fluoride